Pathway figure: Review of mechanisms of disease across PIK3CA-related disorders with vascular manifestations
Paper: A review of mechanisms of disease across PIK3CA-related disorders with vascular manifestations. Guillaume Canaud, et al. Orphanet J Rare Dis. 2021;16:306. PMC8268514, F1
Candidate Homo sapiens genes, from OCR of the figure and alias matching: GRB2, SRC, RAC1, CDC42, PTEN, MDM2, MTOR, BAD

Caption: The PI3K signaling pathway and inhibitors under investigation. Because PIK3CA mutations underlie the pathogenesis of PIK3CA-related disorders, there are multiple strategies for targeting the PI3K pathway under investigation [, ]. AKT: protein kinase B; AMP: adenosine monophosphate; AMPK: AMP-activated protein kinase; ATP: adenosine triphosphate; BAD: Bcl-2-associated death promoter; CDC42: Cell division control protein 42 homolog; ERK: extracellular signal regulated kinase; FKHR: forkhead; GDP: guanosine diphosphate; GPCR, G protein-coupled receptor; Grb2: growth factor receptor-bound protein 2; GSK3: glycogen synthase kinase 3; GTP: guanosine-5'-triphosphate; IRS: insulin receptor substrate; LKB1: liver kinase B1; MAPK: mitogen-activated protein kinase; MDM2: mouse double minute 2; mTOR: mammalian target of rapamycin; NF-κB: nuclear factor kappa B; P: phosphate; PI3K: phosphatidylinositol-3-kinase; PIK3CA: phosphatidylinositol-4,5-bisphosphate 3-kinase catalytic subunit alpha; PIP2: phosphatidylinositol-4,5-bisphosphate; PIP3: phosphatidylinositol-3,4,5-triphosphate; PKA: protein kinases A; PKC: protein kinase C; PROS: PIK3CA-related overgrowth spectrum; PTEN: phosphatase and tensin homolog; RAC1: Ras-related C3 botulinum toxin substrate 1; Ras: rat sarcoma; RTK, receptor tyrosine kinase; SGK: serum- and glucocorticoid-inducible kinase; Src: rous sarcoma; TIE2, angiopoietin-1 receptor. Adapted with permission from Hennessy 2005 []
